curcumin glucoside biosynthesis

Organisms with evidence: Catharanthus roseus
Source: PlantCyc 17.0

Identifier: PWY-4421
Pathway class: Glycosylation; Phenylpropanoid Derivative Biosynthesis
Expected taxonomic range: Zingiberales
References: PMID 11878200, 15178322, 12204572, 14644434

Summary:
General background: Curcumin (dihydroferuloylmethane) is a yellow pigment found in turmeric (Curcuma longa). It is used in many ways, as an ingredient in food such as a colorant of spices (e.g. curry powder) and mustard. Curcumin also has a long history in the traditional medicine of Asian countries. Recently, curcumin has been investigated with respect to its potent anti-inflammatory and ant-leishmanial properties [PMID 11878200], anti-cancer activity and a possible clinical application for treatment of Alzheimer's disease (referenced in [PMID 15178322]). Although curcumin offers a significant potential as a novel medicine or lead compound its bioavailability is dramatically decreased due to the extremely limited solubility of curcumin aglycones in watery solutions. However, it has been found that the solubility of curcumin can be enhanced considerably by means of glucosylation [PMID 14644434]. Hence the pharmacological exploration of those compounds is considered a major attempt to further explore the practical applications of pharmacologically useful curcumin glucosides [PMID 15178322]. About the pathway: The pathway displayed here reflects a more applied aspect of secondary plant metabolism. Although curcumin has been metabolized in Catharanthus roseus the compound and its derivatives have not been reported in this plant. The occurrence of curcumin and metabolites thereof are mainly restricted to monocots, more specifically to the order of Zingiberales. Testing 10 different plant cell suspension cultures Catharanthus roseus turned out to be the only one to produce a wide variety of glucosylated curcumin species. Curcumin was not only converted to simple glucosides by introducing glucose residues onto the two phenolic hydroxyl groups (curcumin monoglucoside - CMG, curcumine diglucoside - CDG) but also by forming L-1,6-glycosidic linkages, leading to the gentiobioside derivatives (curcumin gentiobioside - CGB, curcumin gentiobiosyl glucoside - CGG, curcumin digentiobioside - CDGB). The solubility of the curcumin glucosides has been enhanced dramatically. The solubility increased 230-fold for CMG, 10.000-fold for CDG and reached over 20 million-fold for CDGB compared to the curcumin aglycone [PMID 14644434]. The glucosides obtained by an enzymatic reaction in the cell cultures have been much more effective in terms of solubility than other approaches, e.g. the formation of cyclodextrin complexes of curcumin which resulted in a 26.000-fold solubility increase [PMID 12204572]. A UDPG:glucosyltransferase (UGT) was identified in Catharanthus roseus (CaUGT2) that was able to carry out the first two glucosylations to the curcumin mono and diglucoside in a sequential manner [PMID 15178322]. The other glucosylation steps have not yet been assigned to a special UGT. The substrate specificity of CaUGT2 was relatively broad glucosylating esculetin as well. However, the formation of a diglucoside of esculetin was not detected. Therefore, it was proposed that CaUGT2 may posses a certain position specificity for the hydroxyl group to be glucosylated [PMID 15178322]. The expression of the CaUGT2 was rapidly induced under the influence of methyl jasmonate and salicylic acid. It was proposed that the UDPG:glucosyltransferase of Catharanthus roseus may represent a defense related enzyme involved in the detoxification of xenobiotica and/or biosynthesis of defense molecules.

Steps:
1. UDP-α-D-glucose + curcumin => curcumin monoglucoside + UDP + H+ (EC 2.4.1; RXN-7062)
   enzyme: UDPG:glucosyltransferase [Catharanthus roseus], encoded by CaUGT2; activated by (-)-methyl jasmonate, salicylate
2. UDP-α-D-glucose + curcumin monoglucoside => H+ + curcumin 4'-O-β-D-gentiobioside + UDP (EC 2.4.1; RXN-7064)
   enzyme: curcumin monoglucoside 1,6-glucosyltransferase [Catharanthus roseus], gene not recorded (protein curcumin glucoside 1,6-glucosyltransferase); activated by (-)-methyl jasmonate; evidence: PMID 17940060. Note: A UDP-α-D-glucose dependent curcumin glucoside 1,6-glucosyltransferase (UCGGT) was identified, purified and catalytically characterized from methyl jasmonate treated cultured cells of Catharanthus roseus. The UCGGT transferred β-D-glucose with strict regioselectivity (1->6) to various flavonoid glucosides, hence biosynthesizing the respective gentioside derivatives. When curcumin monoglucoside was provided as substrate UCGGT was able to catalyze the in vitro formation of curcumin 4'-O-β-D-gentiobioside. In the case of curcumin diglucoside as substrate UCGGT catalyzed the sequential, regioselective 1->6 addition of β-D-glucose to the 4'-positioned glucose (A-ring) and the 4"-positioned glucose (B-ring) forming curcumin 4'-O-β-D-gentiobiosyl 4''-O-β-D-glucoside and curcumin 4',4''-O-β-D-digentiobioside, respectively. In addition, UCGGT catalyzed the corresponding gentiobioside formation of flavonol and flavone glucosides. The preferred activated sugar donor for the curcumin glucoside 1,6-glucosyltransferase was UDP-α-D-glucose but the enzyme also exhibited a relative activity of 26% towards UDP-α-D-galactose.
   enzyme: curcumin-4'-O-β-D-glucoside 1,6-glucosyltransferase [Catharanthus roseus], encoded by UGT3; activated by (-)-methyl jasmonate; evidence: PMID 19561332. Note: The cDNA encoding a flavonoid glucoside 1,6-glucosyltransferase was identified from a cDNA library of methyl jasmonate induced Catharanthus roseus cultured cells. The cDNA was expressed in Escherichia coli, purified and characterized with regard to molecular function and catalytic properties. The flavonoid glucoside 1,6-glucosyltransferase (UGT3) was able to catalyze the sequential sugar chain elongation of quercetin-3-glucoside to yield, over time, quercetin-3-gentiobioside, quercetin-3-gentiotrioside and quercetin-3-gentiotetraside. UGT3 only exhibited activity with β-D-glucose and catalyzed the 1,6-addition of β-D-glucose to another β-D-glucose molecule, hence forming gentiosides of varying length. The enzyme did not work on aglycones but accepted a broader spectrum of glucosylated phenolics including flavonole, flavone, isoflavone, polyketide and lignans. It appears that with regard to turnover efficiency (Kcat) the number of hydroxyl groups on ring B influences the enzyme activity. The glucosidic conversion of flavonoids with single 4'-OH groups on the B-ring was more efficient than with flavonoids possessing multiple hydroxyl groups. These results indicate that UGT3 recognizes both aglycone and glycone structure of potential substrates. A homology-based model structure of UGT3 docked with quercetin-3-glucoside and β-D-glucose indicated the importance of His125 and Asn206 for providing a wide enough pocket for the flavonoid glucosides to bind. His125 was also involved in the acceptor stabilization in the active center. UGT3 transcripts were only detected in leaves of Catharanthus roseus. The in vivo function of UGT3 as flavonoid glucosyltransferase remains to be shown as flavonoid gentiosides have not yet been reported from Catharanthus indicating another or additional function of the glucosyltransferase in xenobitics detoxification.
3. curcumin 4'-O-β-D-gentiobioside + UDP-α-D-glucose => curcumin 4'-O-β-D-gentiotrioside + UDP + H+ (EC 2.4.1; RXN-13813)
   enzyme: curcumin-4'-O-β-D-gentiobioside 1,6-glucosyltransferase [Catharanthus roseus], encoded by UGT3; activated by (-)-methyl jasmonate; evidence: PMID 19561332. Note: The cDNA encoding a flavonoid glucoside 1,6-glucosyltransferase was identified from a cDNA library of methyl jasmonate induced Catharanthus roseus cultured cells. The cDNA was expressed in Escherichia coli, purified and characterized with regard to molecular function and catalytic properties. The flavonoid glucoside 1,6-glucosyltransferase (UGT3) was able to catalyze the sequential sugar chain elongation of quercetin-3-glucoside to yield, over time, quercetin-3-gentiobioside, quercetin-3-gentiotrioside and quercetin-3-gentiotetraside. UGT3 only exhibited activity with β-D-glucose and catalyzed the 1,6-addition of β-D-glucose to another β-D-glucose molecule, hence forming gentiosides of varying length. The enzyme did not work on aglycones but accepted a broader spectrum of glucosylated phenolics including flavonole, flavone, isoflavone, polyketide and lignans. It appears that with regard to turnover efficiency (Kcat) the number of hydroxyl groups on ring B influences the enzyme activity. The glucosidic conversion of flavonoids with single 4'-OH groups on the B-ring was more efficient than with flavonoids possessing multiple hydroxyl groups. These results indicate that UGT3 recognizes both aglycone and glycone structure of potential substrates. A homology-based model structure of UGT3 docked with quercetin-3-glucoside and β-D-glucose indicated the importance of His125 and Asn206 for providing a wide enough pocket for the flavonoid glucosides to bind. His125 was also involved in the acceptor stabilization in the active center. UGT3 transcripts were only detected in leaves of Catharanthus roseus. The in vivo function of UGT3 as flavonoid glucosyltransferase remains to be shown as flavonoid gentiosides have not yet been reported from Catharanthus indicating another or additional function of the glucosyltransferase in xenobitics detoxification.
4. curcumin 4'-O-β-D-gentiotrioside + UDP-α-D-glucose => curcumin 4'-O-β-D-gentiotetraside + UDP + H+ (EC 2.4.1; RXN-13814)
   enzyme: curcumin-4'-O-β-D-gentiotrioside 1,6-glucosyltransferase [Catharanthus roseus], encoded by UGT3; activated by (-)-methyl jasmonate; evidence: PMID 19561332. Note: The cDNA encoding a flavonoid glucoside 1,6-glucosyltransferase was identified from a cDNA library of methyl jasmonate induced Catharanthus roseus cultured cells. The cDNA was expressed in Escherichia coli, purified and characterized with regard to molecular function and catalytic properties. The flavonoid glucoside 1,6-glucosyltransferase (UGT3) was able to catalyze the sequential sugar chain elongation of quercetin-3-glucoside to yield, over time, quercetin-3-gentiobioside, quercetin-3-gentiotrioside and quercetin-3-gentiotetraside. UGT3 only exhibited activity with β-D-glucose and catalyzed the 1,6-addition of β-D-glucose to another β-D-glucose molecule, hence forming gentiosides of varying length. The enzyme did not work on aglycones but accepted a broader spectrum of glucosylated phenolics including flavonole, flavone, isoflavone, polyketide and lignans. It appears that with regard to turnover efficiency (Kcat) the number of hydroxyl groups on ring B influences the enzyme activity. The glucosidic conversion of flavonoids with single 4'-OH groups on the B-ring was more efficient than with flavonoids possessing multiple hydroxyl groups. These results indicate that UGT3 recognizes both aglycone and glycone structure of potential substrates. A homology-based model structure of UGT3 docked with quercetin-3-glucoside and β-D-glucose indicated the importance of His125 and Asn206 for providing a wide enough pocket for the flavonoid glucosides to bind. His125 was also involved in the acceptor stabilization in the active center. UGT3 transcripts were only detected in leaves of Catharanthus roseus. The in vivo function of UGT3 as flavonoid glucosyltransferase remains to be shown as flavonoid gentiosides have not yet been reported from Catharanthus indicating another or additional function of the glucosyltransferase in xenobitics detoxification.
5. UDP-α-D-glucose + curcumin 4'-O-β-D-gentiobioside => H+ + curcumin 4'-O-β-D-gentiobiosyl 4''-O-β-D-glucoside + UDP (EC 2.4.1; RXN-7066)
   no enzyme is linked to this step in the database
   follows step 2
6. UDP-α-D-glucose + curcumin monoglucoside => H+ + curcumin diglucoside + UDP (EC 2.4.1; RXN-7063)
   enzyme: UDPG:glucosyltransferase [Catharanthus roseus], encoded by CaUGT2; activated by salicylate, (-)-methyl jasmonate
   follows step 1
7. UDP-α-D-glucose + curcumin diglucoside => H+ + curcumin 4'-O-β-D-gentiobiosyl 4''-O-β-D-glucoside + UDP (EC 2.4.1; RXN-7065)
   enzyme: curcumin diglucoside 1,6-glucosyltransferase [Catharanthus roseus], gene not recorded (protein curcumin glucoside 1,6-glucosyltransferase); activated by (-)-methyl jasmonate; evidence: PMID 17940060. Note: A UDP-α-D-glucose dependent curcumin glucoside 1,6-glucosyltransferase (UCGGT) was identified, purified and catalytically characterized from methyl jasmonate treated cultured cells of Catharanthus roseus. The UCGGT transferred β-D-glucose with strict regioselectivity (1->6) to various flavonoid glucosides, hence biosynthesizing the respective gentioside derivatives. When curcumin monoglucoside was provided as substrate UCGGT was able to catalyze the in vitro formation of curcumin 4'-O-β-D-gentiobioside. In the case of curcumin diglucoside as substrate UCGGT catalyzed the sequential, regioselective 1->6 addition of β-D-glucose to the 4'-positioned glucose (A-ring) and the 4"-positioned glucose (B-ring) forming curcumin 4'-O-β-D-gentiobiosyl 4''-O-β-D-glucoside and curcumin 4',4''-O-β-D-digentiobioside, respectively. In addition, UCGGT catalyzed the corresponding gentiobioside formation of flavonol and flavone glucosides. The preferred activated sugar donor for the curcumin glucoside 1,6-glucosyltransferase was UDP-α-D-glucose but the enzyme also exhibited a relative activity of 26% towards UDP-α-D-galactose.
8. UDP-α-D-glucose + curcumin 4'-O-β-D-gentiobiosyl 4''-O-β-D-glucoside => H+ + curcumin 4',4''-O-β-D-digentiobioside + UDP (EC 2.4.1; RXN-7067)
   enzyme: curcumin 4'-O-β-D-gentiobiosyl 4"-O-β-D-glucoside 1,6-glucosyltransferase [Catharanthus roseus], gene not recorded (protein curcumin glucoside 1,6-glucosyltransferase); activated by (-)-methyl jasmonate; evidence: PMID 17940060. Note: A UDP-α-D-glucose dependent curcumin glucoside 1,6-glucosyltransferase (UCGGT) was identified, purified and catalytically characterized from methyl jasmonate treated cultured cells of Catharanthus roseus. The UCGGT transferred β-D-glucose with strict regioselectivity (1->6) to various flavonoid glucosides, hence biosynthesizing the respective gentioside derivatives. When curcumin monoglucoside was provided as substrate UCGGT was able to catalyze the in vitro formation of curcumin 4'-O-β-D-gentiobioside. In the case of curcumin diglucoside as substrate UCGGT catalyzed the sequential, regioselective 1->6 addition of β-D-glucose to the 4'-positioned glucose (A-ring) and the 4"-positioned glucose (B-ring) forming curcumin 4'-O-β-D-gentiobiosyl 4''-O-β-D-glucoside and curcumin 4',4''-O-β-D-digentiobioside, respectively. In addition, UCGGT catalyzed the corresponding gentiobioside formation of flavonol and flavone glucosides. The preferred activated sugar donor for the curcumin glucoside 1,6-glucosyltransferase was UDP-α-D-glucose but the enzyme also exhibited a relative activity of 26% towards UDP-α-D-galactose.
   follows step 5

Genes (2): CaUGT2, UGT3
